Organism: Streptomyces scabiei 87.22
Source: RegPrecise 3
Regulator type: RNA regulatory element
Size: 7 genes in 3 operons
Method: comparative genomics reconstruction; positions are relative to the first gene's start codon

Regulated operons:
Operon thiO-thiS-thiG
  Element: GTAGAGCACTCGCGG... at -110 (score 53.1)
  thiO (SCAB_67741): Glycine oxidase ThiO (EC 1.4.3.19)
  thiS (SCAB_67731): Sulfur carrier protein ThiS
  thiG (SCAB_67721): Thiazole biosynthesis protein ThiG
Operon thiB-thiP-thiQ
  Element: CATATTCCGACAGGG... at -188 (score 49.2)
  thiB (SCAB_25941): Thiamin ABC transporter, substrate-binding component
  thiP (SCAB_25931): Thiamin ABC transporter, transmembrane component
  thiQ (SCAB_25921): Thiamin ABC transporter, ATPase component
Operon thiC
  Element: TTTGCACACGCGGGA... at -148 (score 39.4)
  thiC (SCAB_46341): Thiamin biosynthesis protein ThiC

Regulon: TPP regulon
Biological process: Thiamine biosynthesis
Effector: Thiamine pyrophosphate
Regulator family: RF00059
Regulog: TPP - Streptomycetaceae
